MNXR206327: reaction in the MetaNetX namespace

Reaction: 1-Palmitoylglycerophosphocholine [side 1] = 1-Palmitoylglycerophosphocholine [side 2]
Mass and charge balanced. Transport between compartments.
Compounds:
- 1-Palmitoylglycerophosphocholine (MNXM1107743; keggC:C04102), C24H51NO7P, charge 1, SMILES CCCCCCCCCCCCCCCC(=O)OCC(O)COP(=O)(O)OCC[N+](C)(C)C

The same reaction in each source database:
- VMH PEPALM_HSt1e: 1-Palmitoylglycerophosphocholine [extracellular] => 1-Palmitoylglycerophosphocholine [cytosol]
